Proposed biosynthetic pathway of indole–sulfur phytoalexins in cruciferous plants
Biosynthesis of cabbage phytoalexins from indole glucosinolate. Andrew P. Klein, et al. Proc Natl Acad Sci U S A. 2017 Feb 21;114(8):1910-1915. PMC5338394, F1

Proposed biosynthetic pathway of indole–sulfur phytoalexins in cruciferous plants. Enzymes conserved between Arabidopsis and Brassica species synthesize indole glucosinolate from tryptophan (Trp). Following myrosinase-catalyzed activation of indole glucosinolate, an unknown reaction sequence generates brassinin from indole isothiocyanate (highlighted in yellow; formal methanethiol equivalent shown in red). Different Brassica crops accumulate a characteristic subset of the phytoalexins derived from brassinin. The names of representative phytoalexin producers are given in italics. Solid arrows represent known enzymatic reactions, and dashed arrows signify proposed biosynthetic relationships, many supported by previous isotope feeding studies (). *The feeding studies suggest that 1-methoxybrassenin B, sinalbin A, and erucalexin are derived from the 1-methoxy derivatives of brassinin and cyclobrassinin. †White mustard and hairy rocket belong to the genera Sinapis and Erucastrum, respectively, which are each closely related to Brassica.
